Compound: 3,5-Dimethoxy-4-hydroxyphenethylamine
KEGG compound C23187
Also called: 4-(2-Aminoethyl)-2,6-dimethoxyphenol

Pathways
- Isoquinoline alkaloid biosynthesis (map00950)
- Metabolic pathways (map01100)
- Biosynthesis of secondary metabolites (map01110)
